Salicylanilide
KEGG compound C18915

[Properties]
  Formula: C13H11NO2
  Exact mass: 213.0790
  Mol weight: 213.23

[Cross-references]
  CAS: 87-17-2
  PubChem: 124489587
  ChEBI: 239133
  PDB-CCD: SLI[PDBj]
